trans, trans-farnesyl diphosphate biosynthesis

Organism: Escherichia coli K-12 MG1655
Source: EcoCyc 27.1

Steps:
1. dimethylallyl diphosphate + isopentenyl diphosphate => geranyl diphosphate + diphosphate (EC 2.5.1.1; GPPSYN-RXN)
   enzyme: geranyl diphosphate synthase, encoded by ispA (b0421); cofactors: Mg2+; inhibited by iodoacetamide; Km dimethylallyl diphosphate 50 µM; evidence: experimental, PMID 15721807, 3519603, 2676985
2. geranyl diphosphate + isopentenyl diphosphate => (2E,6E)-farnesyl diphosphate + diphosphate (EC 2.5.1.10; FPPSYN-RXN)
   enzyme: farnesyl diphosphate synthase, encoded by ispA (b0421); cofactors: Mg2+; inhibited by iodoacetamide; Km geranyl diphosphate 8.7 µM, isopentenyl diphosphate 4 µM; evidence: experimental, PMID 15721807, 3519603, 2676985, 10825960, 17147392

Genes (1): ispA

Identifier: PWY-5123
Synonyms: FPP biosynthesis
Pathway class: All-Trans-Farnesyl-PP-Biosynthesis
Part of: superpathway of ubiquinol-8 biosynthesis (early decarboxylation); polyisoprenoid biosynthesis (E. coli)
Linked pathways: dimethylallyl diphosphate -> methylerythritol phosphate pathway I; (2E,6E)-farnesyl diphosphate -> di-trans,poly-cis-undecaprenyl phosphate biosynthesis -> octaprenyl diphosphate biosynthesis; isopentenyl diphosphate -> methylerythritol phosphate pathway I
Evidence: experimental
References: PMID 11583838

Summary:
General Background

In E. coli the isoprenoid diphosphate (2E,6E)-farnesyl diphosphate (FPP) is a precursor of the three major isoprenoid quinones ubiquinone, demethylmenaquinone, and menaquinone. These quinones function as electron carriers within the cytoplasmic membrane. Each is required for respiration using different, but overlapping subsets of final electron acceptors (see pathways ubiquinol-8 biosynthesis (early decarboxylation) demethylmenaquinol-8 biosynthesis I and menaquinol-8 biosynthesis). Their isoprenoid side chain is biosynthesized as shown in this pathway and pathway octaprenyl diphosphate biosynthesis. In addition, FPP is also a precursor of di-trans,octa-cis-undecaprenyl diphosphate, an isoprenoid diphosphate that participates in pathways enterobacterial common antigen biosynthesis and peptidoglycan biosynthesis I (meso-diaminopimelate containing).

About This Pathway

In the first reaction isopentenyl-diphosphate Δ-isomerase catalyzes the reversible isomerization of isopentenyl diphosphate (IPP) to dimethylallyl diphosphate (DMAPP), a key step in the biosynthesis of isoprenoids. In E. coli these two compounds are bisoynthesized by the methylerythritol phosphate pathway I. In the second and third reactions, two head-to-tail condensation reactions catalyzed by the product of gene ispA ultimately produce FPP. First, geranyl diphosphate (GPP) is formed from the condensation of DMAPP and IPP, then another IPP molecule is added to GPP to form FPP. The isoprenyl chain is further elongated as shown in the linked pathways.

Reviews: [PMID 11583838] and Meganathan, R. and O. Kwon (2009) "Biosynthesis of Menaquinone (Vitamin K2) and Ubiquinone (Coenzyme Q)" EcoSal 3.6.3.3
